MNXR173628: acyl-CoA:1-acyl-sn-glycero-3-phosphoserine O-acyltransferase

Reaction: ps_BS (MNXM1108037) + CoA (MNXM727276) = 1-Acyl-sn-glycero-3-phosphoserine (MNXM1108066) + Acyl-CoA (MNXM729261)
Not balanced or not checked.
Compounds:
- ps_BS (MNXM1108037; seedM:cpd11455), C8H11NO10P*2, charge -1, SMILES [*]C(=O)OCC(COP(=O)([O-])OC[C@H]([NH3+])C(=O)[O-])OC([*])=O
- CoA (MNXM727276; chebi:57287), C21H32N7O16P3S, charge -4, SMILES CC(C)(COP(=O)([O-])OP(=O)([O-])OC[C@H]1O[C@@H](N2C=NC3=C2N=CN=C3N)[C@H](O)[C@@H]1OP(=O)([O-])[O-])[C@@H](O)C(=O)NCCC(=O)NCCS
- 1-Acyl-sn-glycero-3-phosphoserine (MNXM1108066; seedM:cpd19395), C7H12NO9P*, charge -1, SMILES [*]C(=O)OCC(O)COP(=O)([O-])OC[C@H]([NH3+])C(=O)[O-]
- Acyl-CoA (MNXM729261; seedM:cpd11611), C22H31N7O17P3S*, charge -4, SMILES [*]C(=O)SCCNC(=O)CCNC(=O)[C@H](O)C(C)(C)COP(=O)([O-])OP(=O)([O-])OC[C@H]1O[C@@H](N2C=NC3=C(N)N=CN=C32)[C@H](O)[C@@H]1OP(=O)([O-])[O-]
EC numbers: 2.3.1.-

The same reaction in each source database:
- ModelSEED rxn15903 (acyl-CoA:1-acyl-sn-glycero-3-phosphoserine O-acyltransferase; R09035): Acyl-CoA + 1-Acyl-sn-glycero-3-phosphoserine = CoA + ps_BS
